Pathway figure: Examining the Polymorphisms in the Hypoxia Pathway Genes in Relation to Outcome in Colorectal Cancer
Paper: Examining the Polymorphisms in the Hypoxia Pathway Genes in Relation to Outcome in Colorectal Cancer. Asan M. S. Haja Mohideen, et al. PLoS One. 2014;9(11):e113513. PMC4236175, F1
Candidate Homo sapiens genes, from OCR of the figure and alias matching: HIF1A, CXCL12, LOX, MIF, HIF3A

Caption: . SNP: single nucleotide polymorphism.
